Relations of Homo sapiens MIR3157 in Comparative Toxicogenomics Database, through Pathway Commons

MIR3157 is affected by chromium(6+) [PMID 35101437].